Scamp5 (MGI:MGI:1928948)
Organism: Mus musculus
Type: Gene Ontology causal activity model

Other statements:
- Scamp5 (located in synaptic vesicle) [PMID 11050114]